# Il16
Organism: Mus musculus
Protein name: Pro-interleukin-16

Receptors in cell-cell communication lists:
Cd4 (T-cell surface glycoprotein CD4): listed by Baccin 2020, Cain 2020, CellChatDB v2, CellTalkDB, ConnectomeDB2025, Ding 2016, LIANA mouse consensus, NicheNet v1, OmniPath ligrecextra, Skelly 2018, Yuzwa 2016; IL16 signalling; secreted signaling; KEGG: mmu04060; stimulation; Interleukin; secreted ligand; curators' verdict: correct; PMID 10438516, 10479680, 1851800, 7910967, 7615501, 16189514
Grin2c (Glutamate receptor ionotropic, NMDA 2C): listed by Baccin 2020, Cain 2020, CellTalkDB, LIANA mouse consensus, NicheNet v1, OmniPath ligrecextra, Skelly 2018, Yuzwa 2016; predicted; Interleukin; secreted ligand; curators' verdict: not expressed; PMID 10479680
Grin2d (Glutamate receptor ionotropic, NMDA 2D): listed by Baccin 2020, Cain 2020, CellTalkDB, LIANA mouse consensus, NicheNet v1, OmniPath ligrecextra, Skelly 2018, Yuzwa 2016; predicted; Interleukin; secreted ligand; curators' verdict: not expressed; PMID 10479680
Kcnj10 (ATP-sensitive inward rectifier potassium channel 10): listed by Baccin 2020, Cain 2020, CellTalkDB, LIANA mouse consensus, NicheNet v1, OmniPath ligrecextra, Skelly 2018; predicted; Interleukin; secreted ligand; curators' verdict: irrelevant; PMID 10479680, 16189514, 32196115
Kcnj15 (ATP-sensitive inward rectifier potassium channel 15): listed by Baccin 2020, Cain 2020, CellTalkDB, LIANA mouse consensus, NicheNet v1, OmniPath ligrecextra, Skelly 2018; predicted; Interleukin; secreted ligand; curators' verdict: not expressed; PMID 10479680, 16189514
Kcna3 (Potassium voltage-gated channel subfamily A member 3): listed by Baccin 2020, Cain 2020, CellTalkDB, LIANA mouse consensus, OmniPath ligrecextra, Skelly 2018; Interleukin; secreted ligand; curators' verdict: not expressed; PMID 10479680
Kcnd1 (A-type voltage-gated potassium channel KCND1): listed by Baccin 2020, Cain 2020, CellTalkDB, LIANA mouse consensus, OmniPath ligrecextra, Skelly 2018; Interleukin; secreted ligand; curators' verdict: not expressed; PMID 10479680
Kcnd2 (A-type voltage-gated potassium channel KCND2): listed by Baccin 2020, Cain 2020, CellTalkDB, LIANA mouse consensus, OmniPath ligrecextra, Skelly 2018; Interleukin; secreted ligand; curators' verdict: not expressed; PMID 10479680
Kcnj4 (Inward rectifier potassium channel 4): listed by Baccin 2020, Cain 2020, CellTalkDB, LIANA mouse consensus, NicheNet v1, Skelly 2018; predicted; Interleukin; secreted ligand; curators' verdict: not expressed; PMID 10479680
Ccr5 (C-C chemokine receptor type 5): listed by Cain 2020, LIANA mouse consensus, OmniPath ligrecextra; PMID 32196115
Grin2a (Glutamate receptor ionotropic, NMDA 2A): listed by LIANA mouse consensus, NicheNet v1, Yuzwa 2016; predicted
Grin2b (Glutamate receptor ionotropic, NMDA 2B): listed by LIANA mouse consensus, NicheNet v1, Yuzwa 2016; predicted
Cd9 (CD9 antigen): listed by ConnectomeDB2025, LIANA mouse consensus; inferred from the human pair; PMID 16144798, 29884309
Kcnj1 (ATP-sensitive inward rectifier potassium channel 1): listed by NicheNet v1; predicted
Kcnj2 (Inward rectifier potassium channel 2): listed by NicheNet v1; predicted
Q8R434: listed by OmniPath ligrecextra; PMID 10479680